# TRNA (adenine(58)-N(1))-methyltransferase complex
Type: complex
Organism: Homo sapiens
Identifier: SIGNOR-C723
Members: TRMT61A, TRMT6

Curated causal relations that act on it:
- TRMT6 (tRNA (adenine(58)-N(1))-methyltransferase non-catalytic subunit TRM6) is a component of TRNA (adenine(58)-N(1))-methyltransferase complex (complex).
  Evidence (PMID 26470919; Homo sapiens): Reported here, three structures of human tRNA m(1)A58 MTase in complex with human tRNA3(Lys) and the product S-adenosyl-L-homocysteine show a dimer of heterodimers in which each heterodimer comprises a catalytic chain, Trm61, and a homologous but noncatalytic chain, Trm6, repurposed as a tRNA-binding subunit that acts in trans; tRNAs bind across the dimer interface such that Trm6 from the opposing heterodimer brings A58 into the active site of Trm61.
- TRMT61A (tRNA (adenine(58)-N(1))-methyltransferase catalytic subunit TRMT61A) is a component of TRNA (adenine(58)-N(1))-methyltransferase complex (complex).
  Evidence (PMID 26470919; Homo sapiens): Reported here, three structures of human tRNA m(1)A58 MTase in complex with human tRNA3(Lys) and the product S-adenosyl-L-homocysteine show a dimer of heterodimers in which each heterodimer comprises a catalytic chain, Trm61, and a homologous but noncatalytic chain, Trm6, repurposed as a tRNA-binding subunit that acts in trans; tRNAs bind across the dimer interface such that Trm6 from the opposing heterodimer brings A58 into the active site of Trm61.